MNXR192545: 2-deoxyglucosidase

Reaction: (2S,4R,5S,6R)-6-(hydroxymethyl)oxane-2,4,5-triol + Alcohols = a 2-deoxy-alpha-D-glucoside + H2O
Not balanced or not checked.
EC numbers: 3.2.1.112 (2-deoxyglucosidase)

The same reaction in each source database:
- ModelSEED rxn46420: H2O + 2-Deoxy-alpha-D-glucoside = Alcohols + 2-deoxy-alpha-D-glucose
